SynGO synapse annotation of Kcnn2
GO-CAM causal activity model. Organism: Mus musculus.
Rationale: Figure 5: Reversal of LTP impairment in Ube3A null (AS) mice by apamin, an SK2 channel blocker shows that Ube3A depletion leads to higher membrane expression of SK2 leading to LTP impairments.. Experimental description: M&M: Hippocampal neurons were prepared from embryonic day 18 (E18) mouse embryos, bred with UBE3Am/p+ female and male mice, as described previously (Qin et al., 2009).

Annotated activities:
1. activity of Kcnn2 [PMID 26166566]
   part of: modulation of chemical synaptic transmission (occurs in glutamatergic synapse (part of hippocampal formation)) [PMID 26166566]

Gene products: Kcnn2